# SPHK1 (sphingosine kinase 1)

Organism: Homo sapiens
Source: PhosphoSitePlus regulatory sites

Modified sites with a known effect (1):
- S225 phosphorylation: VGSKTPAsPVVVQQG | function: molecular association, regulation; enzymatic activity, inhibited; intracellular localization; phosphorylation; enzymatic activity, induced | process: carcinogenesis, altered; apoptosis, inhibited; signaling pathway regulation; cell growth, altered | protein binding: ITGB3 (induced); PKR (induced); PECAM-1 (induced) | other binding: Other (induced) | note: induces the SPHK1/S1PR1/MAPKs/IKKa pathway, inhibits PKR phosphorylation and activity | PMID 14532121; 15623571; 16243846; 18852266; 19815712; 21075214; 32801355

Protein type: ACETYLTRANSFERASE; Acetyltransferase; EC 2.3.1.-; EC 2.7.1.91; Kinase, lipid; Lipid Metabolism - sphingolipid
UniProt: Q9NYA1
